Relations of Homo sapiens NDUFB4 in Recon X, through Pathway Commons
The pairs below are inferred automatically from reactions and complexes. Any citations are for those, not for the pair itself.

NDUFB4 catalyses a step that follows the step catalysed by ABAT [PMID 2925663, 7721088, 8155713, 8269919, 8786138, 9417993 and 1 more]; ALDH1B1 [PMID 7180843, 10453733, 11047755, 19185523, 19185524]; ALDH2 [PMID 7180843, 10453733, 11047755, 19185523, 19185524]; ALDH3A2 [PMID 7180843, 10453733, 11047755, 19185523, 19185524]; ALDH7A1 [PMID 7180843, 10453733, 11047755, 19185523, 19185524]; ALDH9A1 [PMID 7180843, 10453733, 11047755, 19185523, 19185524]; CFAP410 [PMID 340460, 2115809, 2923620, 3338458, 7180843, 8401296 and 8 more]; COQ3 [PMID 1965190, 7180843, 7380842, 10777520, 11051212, 19185523 and 1 more]; ENTPD1 [PMID 3081514, 7180843, 19185523, 19185524]; ENTPD3 [PMID 3081514, 7180843, 19185523, 19185524]; ENTPD8 [PMID 3081514, 7180843, 19185523, 19185524]; LEFTY1 [PMID 3597357, 7180843, 9214289, 19185523, 19185524]; MARK1 [PMID 340460, 2115809, 2923620, 3338458, 7180843, 8401296 and 8 more]; PFKL [PMID 340460, 2115809, 2923620, 3338458, 7180843, 8401296 and 8 more]; PFKM [PMID 340460, 2115809, 2923620, 3338458, 7180843, 8401296 and 8 more]; PFKP [PMID 340460, 2115809, 2923620, 3338458, 7180843, 8401296 and 8 more]; PYCR1 [PMID 3597357, 7180843, 9214289, 19185523, 19185524]; PYCR2 [PMID 3597357, 7180843, 9214289, 19185523, 19185524]; PYCR3 [PMID 3597357, 7180843, 9214289, 19185523, 19185524]; VNN1 [PMID 7180843, 10453733, 11047755, 19185523, 19185524]; VNN2 [PMID 7180843, 10453733, 11047755, 19185523, 19185524]; VNN3P [PMID 7180843, 10453733, 11047755, 19185523, 19185524].
NDUFB4 catalyses a step that precedes the step catalysed by ABAT [PMID 2925663, 7721088, 8155713, 8269919, 8786138, 9417993 and 1 more]; ALDH1B1 [PMID 7180843, 10453733, 11047755, 19185523, 19185524]; ALDH2 [PMID 7180843, 10453733, 11047755, 19185523, 19185524]; ALDH3A2 [PMID 7180843, 10453733, 11047755, 19185523, 19185524]; ALDH7A1 [PMID 7180843, 10453733, 11047755, 19185523, 19185524]; ALDH9A1 [PMID 7180843, 10453733, 11047755, 19185523, 19185524]; CFAP410 [PMID 340460, 2115809, 2923620, 3338458, 7180843, 8401296 and 8 more]; ENTPD1 [PMID 3081514, 7180843, 19185523, 19185524]; ENTPD3 [PMID 3081514, 7180843, 19185523, 19185524]; ENTPD8 [PMID 3081514, 7180843, 19185523, 19185524]; LEFTY1 [PMID 3597357, 7180843, 9214289, 19185523, 19185524]; MARK1 [PMID 340460, 2115809, 2923620, 3338458, 7180843, 8401296 and 8 more]; PFKL [PMID 340460, 2115809, 2923620, 3338458, 7180843, 8401296 and 8 more]; PFKM [PMID 340460, 2115809, 2923620, 3338458, 7180843, 8401296 and 8 more]; PFKP [PMID 340460, 2115809, 2923620, 3338458, 7180843, 8401296 and 8 more]; PYCR1 [PMID 3597357, 7180843, 9214289, 19185523, 19185524]; PYCR2 [PMID 3597357, 7180843, 9214289, 19185523, 19185524]; PYCR3 [PMID 3597357, 7180843, 9214289, 19185523, 19185524]; VNN1 [PMID 7180843, 10453733, 11047755, 19185523, 19185524]; VNN2 [PMID 7180843, 10453733, 11047755, 19185523, 19185524]; VNN3P [PMID 7180843, 10453733, 11047755, 19185523, 19185524].
NDUFB4 controls consumption of 4-Aminobutanoate [PMID 2925663, 8155713, 8269919, 8786138, 9417993]; 4-ammoniobutanal [PMID 2925663, 8155713, 8269919, 8786138, 9417993]; coenzyme Q10 [PMID 7180843, 9878551, 11695836, 12231006, 12837546, 14741580 and 5 more].
NDUFB4 controls production of 4-Aminobutanoate [PMID 2925663, 8155713, 8269919, 8786138, 9417993]; 4-ammoniobutanal [PMID 2925663, 8155713, 8269919, 8786138, 9417993]; ubiquinol-10 [PMID 7180843, 19185523, 19185524].
NDUFB4 is in a complex with NDUFA1 [PMID 12611891, 14681455, 16756485, 16828051, 24344204, 30030361]; NDUFA10 [PMID 12611891, 14681455, 16756485, 16828051, 24344204, 30030361]; NDUFA11 [PMID 12611891, 14681455, 16756485, 16828051, 24344204, 30030361]; NDUFA12 [PMID 12611891, 14681455, 16756485, 16828051, 24344204, 30030361]; NDUFA13 [PMID 12611891, 14681455, 16756485, 16828051, 24344204, 30030361]; NDUFA2 [PMID 12611891, 14681455, 16756485, 16828051, 24344204, 30030361]; NDUFA3 [PMID 12611891, 14681455, 16756485, 16828051, 24344204, 30030361]; NDUFA4 [PMID 12611891, 15317750]; NDUFA5 [PMID 12611891, 14681455, 16756485, 16828051, 24344204, 30030361]; NDUFA6 [PMID 12611891, 14681455, 16756485, 16828051, 24344204, 30030361]; NDUFA7 [PMID 12611891, 14681455, 16756485, 16828051, 24344204, 30030361]; NDUFA8 [PMID 12611891, 14681455, 16756485, 16828051, 24344204, 30030361]; NDUFA9 [PMID 12611891, 14681455, 16756485, 16828051, 24344204, 30030361]; NDUFAB1 [PMID 12611891, 14681455, 15317750, 16756485, 16828051, 24344204 and 1 more]; NDUFB1 [PMID 12611891, 14681455, 15317750, 16756485, 16828051, 24344204 and 1 more]; NDUFB10 [PMID 12611891, 14681455, 15317750, 16756485, 16828051, 24344204 and 1 more]; NDUFB2 [PMID 12611891, 14681455, 15317750, 16756485, 16828051, 24344204 and 1 more]; NDUFB3 [PMID 12611891, 14681455, 15317750, 16756485, 16828051, 24344204 and 1 more]; NDUFB5 [PMID 12611891, 14681455, 15317750, 16756485, 16828051, 24344204 and 1 more]; NDUFB6 [PMID 12611891, 14681455, 15317750, 16756485, 16828051, 24344204 and 1 more]; NDUFB7 [PMID 12611891, 14681455, 15317750, 16756485, 16828051, 24344204 and 1 more]; NDUFB8 [PMID 12611891, 14681455, 15317750, 16756485, 16828051, 24344204 and 1 more]; NDUFB9 [PMID 12611891, 14681455, 15317750, 16756485, 16828051, 24344204 and 1 more]; NDUFC1 [PMID 12611891, 14681455, 16756485, 16828051, 24344204, 30030361]; NDUFC2 [PMID 12611891, 14681455, 15317750, 16756485, 16828051, 24344204 and 1 more].
NDUFB4 is in a complex with NDUFS1 [PMID 12611891, 14681455, 16756485, 16828051, 24344204, 30030361]; NDUFS2 [PMID 12611891, 14681455, 16756485, 16828051, 24344204, 30030361]; NDUFS3 [PMID 12611891, 14681455, 16756485, 16828051, 24344204, 30030361]; NDUFS4 [PMID 12611891, 14681455, 16756485, 16828051, 24344204, 30030361]; NDUFS5 [PMID 12611891, 14681455, 16756485, 16828051, 24344204, 30030361]; NDUFS6 [PMID 12611891, 14681455, 16756485, 16828051, 24344204, 30030361]; NDUFS7 [PMID 12611891, 14681455, 16756485, 16828051, 24344204, 30030361]; NDUFS8 [PMID 12611891, 14681455, 16756485, 16828051, 24344204, 30030361]; NDUFV1 [PMID 12611891, 14681455, 16756485, 16828051, 24344204, 30030361]; NDUFV2 [PMID 12611891, 14681455, 16756485, 16828051, 24344204, 30030361]; NDUFV3 [PMID 12611891, 14681455, 16756485, 16828051, 24344204, 30030361]; TUSC3.